# USF2
Type: protein
Organism: Homo sapiens
Identifier: Q15853
Protein name: Upstream stimulatory factor 2

Targets:
1. USF2 increases the expression of B2M by transcriptional regulation (indirect). PMID 12480693
2. USF2 increases the expression of CTSD by transcriptional regulation (indirect). PMID 9731700
3. USF2 increases the expression of FMR1 by transcriptional regulation (indirect). PMID 11058604
4. USF2 increases the expression of MYH9 by transcriptional regulation (indirect). PMID 11467950